FX1 thiazolidinedione compound
Homo sapiens, Comparative Toxicogenomics Database, MeSH C000622727

FX1 thiazolidinedione compound results in increased activity of protein:
- HSF1 (PMID 34170685)
